Organism: Homo sapiens
Source: miRTarBase
Content: experimentally tested microRNA to target interactions; genes are those of the organism named

Weak evidence from HITS-CLIP, PMID 19536157 (5):
NPVF PTDSS2 MYORG TCF20 NELL2

Weak evidence from HITS-CLIP, PMID 23313552 (6):
MAU2, YME1L1, TEX261, GARIN1A, FTO, DARS2

Weak evidence from HITS-CLIP, PMID 23706177 (6):
- CDKAL1 (CDKAL1 threonylcarbamoyladenosine tRNA methylthiotransferase)
- COX6B1 (cytochrome c oxidase subunit 6B1)
- KATNAL1 (katanin catalytic subunit A1 like 1)
- PRIM2 (DNA primase subunit 2)
- RFC2 (replication factor C subunit 2)
- STAT2 (signal transducer and activator of transcription 2)

Weak evidence from HITS-CLIP, PMID 23824327 (23):
- AGO1 (argonaute RISC component 1)
- DARS1 (aspartyl-tRNA synthetase 1)
- EIF1AD (eukaryotic translation initiation factor 1A domain containing)
- ELP6 (elongator acetyltransferase complex subunit 6)
- EXOSC6 (exosome component 6)
- FMO4 (flavin containing dimethylaniline monoxygenase 4)
- KLK2 (kallikrein related peptidase 2)
- KLRD1 (killer cell lectin like receptor D1)
- LRIG2 (leucine rich repeats and immunoglobulin like domains 2)
- MANSC1 (MANSC domain containing 1)
- MICOS10 (mitochondrial contact site and cristae organizing system subunit 10)
- MLN (motilin)
- NCKIPSD (NCK interacting protein with SH3 domain)
- PLEKHA2 (pleckstrin homology domain containing A2)
- RD3 (RD3 regulator of GUCY2D)
- RESF1 (retroelement silencing factor 1)
- SLC33A1 (solute carrier family 33 member 1)
- SRCIN1 (SRC kinase signaling inhibitor 1)
- STIL (STIL centriolar assembly protein)
- TAF1B (TATA-box binding protein associated factor, RNA polymerase I subunit B)
- XKR4 (XK related 4)
- ZC3H12B (zinc finger CCCH-type containing 12B)
- ZSCAN22 (zinc finger and SCAN domain containing 22)

Weak evidence from HITS-CLIP, PMID 28735896 (1):
FURIN

Weak evidence from PAR-CLIP, PMID 20371350 (9):
ARPC3, EIF5A, EIF5AL1, GRIN2D, HES6, IQSEC3, SAMD14, TRIM67, ZBTB37

Weak evidence from PAR-CLIP, PMID 21572407 (6):
- GPR27 (G protein-coupled receptor 27)
- GRB2 (growth factor receptor bound protein 2)
- ITGA3 (integrin subunit alpha 3)
- SAE1 (SUMO1 activating enzyme subunit 1)
- SESN2 (sestrin 2)
- ZSWIM6 (zinc finger SWIM-type containing 6)

Weak evidence from PAR-CLIP, PMID 22012620 (3):
EDA2R, ZBTB49, NUP93

Weak evidence from PAR-CLIP, PMID 22100165 (1):
BCL2L13

Weak evidence from PAR-CLIP, PMID 22291592 (1):
- TMEM231 (transmembrane protein 231)

Weak evidence from PAR-CLIP, PMID 23446348 (10):
H2BC17 IKZF3 MCM8 MRPL52 NRF1 POLR2F SLIT1 STMN1 TMEM167A TNK2

Weak evidence from PAR-CLIP, PMID 23592263 (136):
- ABL1 (ABL proto-oncogene 1, non-receptor tyrosine kinase)
- ACTR3B (actin related protein 3B)
- ACVR1B (activin A receptor type 1B)
- ADD2 (adducin 2)
- AIP (AHR interacting HSP90 co-chaperone)
- ALG9 (ALG9 alpha-1,2-mannosyltransferase)
- AMOTL2 (angiomotin like 2)
- ANKRD40 (ankyrin repeat domain 40)
- AQP2 (aquaporin 2)
- ARRB1 (arrestin beta 1)
- ASB1 (ankyrin repeat and SOCS box containing 1)
- ASTN2 (astrotactin 2)
- ASXL3 (ASXL transcriptional regulator 3)
- ATG13 (autophagy related 13)
- BBC3 (BCL2 binding component 3)
- BCL2L1 (BCL2 like 1)
- BICDL1 (BICD family like cargo adaptor 1)
- BRSK1 (BR serine/threonine kinase 1)
- C1QTNF6 (C1q and TNF related 6)
- CACNA2D2 (calcium voltage-gated channel auxiliary subunit alpha2delta 2)
- CALR (calreticulin)
- CANX (calnexin)
- CASP16P (caspase 16, pseudogene)
- CCND2 (cyclin D2)
- CD3E (CD3 epsilon subunit of T-cell receptor complex)
- CDCA8 (cell division cycle associated 8)
- CES2 (carboxylesterase 2)
- CNNM4 (cyclin and CBS domain divalent metal cation transport mediator 4)
- COL8A1 (collagen type VIII alpha 1 chain)
- CTDSP2 (CTD small phosphatase 2)
- DDX11 (DEAD/H-box helicase 11)
- DLX2 (distal-less homeobox 2)
- DPF1 (double PHD fingers 1)
- DPM2 (dolichyl-phosphate mannosyltransferase subunit 2, regulatory)
- EIF4EBP2 (eukaryotic translation initiation factor 4E binding protein 2)
- EN2 (engrailed homeobox 2)
- ENTPD7 (ectonucleoside triphosphate diphosphohydrolase 7)
- EPB41L1 (erythrocyte membrane protein band 4.1 like 1)
- EPHB2 (EPH receptor B2)
- F2RL3 (F2R like thrombin or trypsin receptor 3)
- FAM168A (family with sequence similarity 168 member A)
- FBXO44 (F-box protein 44)
- FKBP5 (FKBP prolyl isomerase 5)
- FOXC1 (forkhead box C1)
- GABPB1 (GA binding protein transcription factor subunit beta 1)
- GATAD2A (GATA zinc finger domain containing 2A)
- GATAD2B (GATA zinc finger domain containing 2B)
- GJB1 (gap junction protein beta 1)
- GLYR1 (glyoxylate reductase 1 homolog)
- GP5 (glycoprotein V platelet)
- GPR107 (G protein-coupled receptor 107)
- GRSF1 (G-rich RNA sequence binding factor 1)
- HDLBP (high density lipoprotein binding protein)
- HHIP (hedgehog interacting protein)
- HMX1 (H6 family homeobox 1)
- HNRNPUL1 (heterogeneous nuclear ribonucleoprotein U like 1)
- HOXB5 (homeobox B5)
- HOXC4 (homeobox C4)
- ICOSLG (inducible T cell costimulator ligand)
- IGF2 (insulin like growth factor 2)
- ITM2C (integral membrane protein 2C)
- KIAA0513 (KIAA0513)
- KLHL25 (kelch like family member 25)
- LENG8 (leukocyte receptor cluster member 8)
- LGALS3BP (galectin 3 binding protein)
- MBD4 (methyl-CpG binding domain 4, DNA glycosylase)
- MCRIP1 (MAPK regulated corepressor interacting protein 1)
- MFRP (membrane frizzled-related protein)
- MICOS10-NBL1 (MICOS10-NBL1 readthrough)
- MIDN (midnolin)
- MRRF (mitochondrial ribosome recycling factor)
- MSN (moesin)
- MTSS2 (MTSS I-BAR domain containing 2)
- MTUS1 (microtubule associated scaffold protein 1)
- NACC1 (nucleus accumbens associated 1)
- NACC2 (NACC family member 2)
- NAV2 (neuron navigator 2)
- NBL1 (NBL1, DAN family BMP antagonist)
- NDUFA5 (NADH:ubiquinone oxidoreductase subunit A5)
- NOVA2 (NOVA alternative splicing regulator 2)
- NTN1 (netrin 1)
- NXN (nucleoredoxin)
- PARP11 (poly(ADP-ribose) polymerase family member 11)
- PDE4A (phosphodiesterase 4A)
- PEDS1 (plasmanylethanolamine desaturase 1)
- PEDS1-UBE2V1 (PEDS1-UBE2V1 readthrough)
- PHF12 (PHD finger protein 12)
- PHYKPL (5-phosphohydroxy-L-lysine phospho-lyase)
- PNPLA6 (patatin like domain 6, lysophospholipase)
- PPARA (peroxisome proliferator activated receptor alpha)
- PPM1L (protein phosphatase, Mg2+/Mn2+ dependent 1L)
- PPP1R11 (protein phosphatase 1 regulatory inhibitor subunit 11)
- PPP2R2B (protein phosphatase 2 regulatory subunit Bbeta)
- PRRC2A (proline rich coiled-coil 2A)
- PSME3 (proteasome activator subunit 3)
- RAB7A (RAB7A, member RAS oncogene family)
- RAX (retina and anterior neural fold homeobox)
- REG4 (regenerating family member 4)
- REXO2 (RNA exonuclease 2)
- RHOA (ras homolog family member A)
- RPS24 (ribosomal protein S24)
- SEMA4G (semaphorin 4G)
- SHISA6 (shisa family member 6)
- SIX3 (SIX homeobox 3)
- SLC25A34 (solute carrier family 25 member 34)
- SLC27A1 (solute carrier family 27 member 1)
- SLC35F6 (solute carrier family 35 member F6)
- SLC6A1 (solute carrier family 6 member 1)
- SLC7A5 (solute carrier family 7 member 5)
- SOCS1 (suppressor of cytokine signaling 1)
- SORCS2 (sortilin related VPS10 domain containing receptor 2)
- SSPN (sarcospan)
- SUV39H1 (SUV39H1 histone lysine methyltransferase)
- TMEM63A (transmembrane protein 63A)
- TNPO2 (transportin 2)
- TOR1AIP2 (torsin 1A interacting protein 2)
- TPM3 (tropomyosin 3)
- TRMT9B (tRNA methyltransferase 9B (putative))
- TSPYL4 (TSPY like 4)
- TULP1 (TUB like protein 1)
- UBE2V1 (ubiquitin conjugating enzyme E2 V1)
- UCK2 (uridine-cytidine kinase 2)
- UPK2 (uroplakin 2)
- URM1 (ubiquitin related modifier 1)
- USB1 (U6 snRNA biogenesis phosphodiesterase 1)
- VASH1 (vasohibin 1)
- VPS33A (VPS33A core subunit of CORVET and HOPS complexes)
- VPS52 (VPS52 subunit of GARP complex)
- WEE1 (WEE1 G2 checkpoint kinase)
- YWHAE (tyrosine 3-monooxygenase/tryptophan 5-monooxygenase activation protein epsilon)
- ZBTB46 (zinc finger and BTB domain containing 46)
- ZER1 (zyg-11 related cell cycle regulator)
- ZNF444 (zinc finger protein 444)
- ZNF460 (zinc finger protein 460)
- ZNF619 (zinc finger protein 619)
- ZNF710 (zinc finger protein 710)

Weak evidence from PAR-CLIP, PMID 24398324 (4):
GIGYF1 KRT8 USH1G CHRDL1

Weak evidence from PAR-CLIP, PMID 26701625 (65):
NKD1 TK1 LDB1 MLF2 TRMU MPP2 TNRC6B KIF21B SNX11 HMGA1 UBR4 UNC5B AP2S1 NPTXR SPRY4 NPLOC4 SSU72 SPEF1 S100A16 HSPG2 MLLT1 COL1A1 SOCS7 CAMTA2 INTS3
JUNB CAPN1 RAB11B PLEKHM1 RHBDF2 NCEH1 ARL2 MAP3K3 AP2M1 MCM5 ZNF469 SBNO1 CBX2 PLK1 HPCAL1 TOMM40 NTSR1 NRBP1 GPRC5A PABPN1 PPP2R5D CRCP SEC16A APOBEC3C ZNF787
FKBP8 RNF187 KRT80 SLC39A11 TMEM109 NHERF1 UNC93B1 OGDH H1-0 SFN TMEM51 NCS1 B4GALT2 TRIR BCL2L2-PABPN1

Weak evidence from PAR-CLIP, PMID 27292025 (11):
- FOXA1 (forkhead box A1)
- GRHL2 (grainyhead like transcription factor 2)
- IGSF8 (immunoglobulin superfamily member 8)
- MED28 (mediator complex subunit 28)
- NPFFR1 (neuropeptide FF receptor 1)
- PRPS1 (phosphoribosyl pyrophosphate synthetase 1)
- SELENON (selenoprotein N)
- SNTB2 (syntrophin beta 2)
- SOX12 (SRY-box transcription factor 12)
- TMEM184B (transmembrane protein 184B)
- WNT8B (Wnt family member 8B)

microRNA: hsa-miR-4779
